Functional gene regulatory modules during early flower development.Common molecular modules act during early meristem morphogenesis from the SAM both before and after reproduction
Flower Development. Elena R. Alvarez-Buylla, et al. Arabidopsis Book. 2010;8:e0127. PMC3244948, F15

Functional gene regulatory modules during early flower development.Common molecular modules act during early meristem morphogenesis from the SAM both before and after reproduction. During floral organogenesis, these modules interact among themselves and with the FOS-GRN that includes the floral homeotic genes. Anlagen positioning in the SAM flanks depends on auxin gradients. Transport and signal transduction proteins, as well as other factors regulated by auxins (letters in blue), participate in the establishment of such gradients and finally determining the position of primordia. The auxin pathway also downregulates some members of the NAC family (CUC1 to 3 are important for organ boundary establishment), which also participate in the positive regulation of STM and KNOX genes. Since WUS maintains the apical meristem stem cells in a proliferating state with CLV proteins that in turn regulate its expression in a non cell-autonomous negative-positive feedback loop, and STM prevents meristem cell differentiation by inducing the production of cytokinins (CK) and the ARR transduction pathway (see text), floral primordia may emerge if cells in the anlagen are able to downregulate STM. This can be achieved by the action of AS1 and ANT. Upregulation of LFY by the flowering genes (Section 3.2; ) in conjunction with some KAN and YAB proteins, activate the expression of ABC homeotic genes (in red) for the establishment of the floral organ primordia identity and growth (gene acronyms in black, see text and Table S1 for full names). Lateral organ primordia acquire apical/basal, lateral/medial and adaxial/abaxial polarities by the action of protein families that include PHABs (PHB, PHV and REV), KANs (KANADI1–3, ATS/KAN4), YABs (FIL/YAB1, YAB2, YAB3, INO/YAB4, YAB5 and CRC/YAB6), JAG and NUB (letters in green). Some of these are organ-specific while others are shared by different floral organ primordia (see ). Not all the genes involved in each module are depicted, just some of the most representative ones, which help us to understand how they are interconnected. Arrows and bars indicate positive and negative regulatory interactions, respectively, and dashed lines a postulated interaction not yet proven. The text color used for the gene names in each module is the same as in , , and where specific organ developmental processes are summarized and the ABC genes are shown in boxes on the organ specified as in the model shown below. Hormones are in purple.This figure was composed partially from information in Clark (), Blazquez et al. (), Hord et al. (), Shani et al. () and Feng and Dickinson ().

Text mining of the figure suggests these Homo sapiens genes: HERPUD1, SULT1A3, PIN1, AXL, DNAJC22, LAX1
